hbegfa (ZFIN:ZDB-GENE-080204-119)
GO-CAM causal activity model. Organism: Danio rerio.

Annotated activities:
- hbegfa acts causally upstream of or within response to wounding [mutant phenotype: PMID 22340497]
- hbegfa acts causally upstream of or within sensory epithelium regeneration [mutant phenotype: PMID 22340497]
- hbegfa acts causally upstream of or within retina development in camera-type eye [mutant phenotype: PMID 22340497]